MNXR131650: formaldehyde dismutase

Reaction: pentan-1-ol + H(+) + pentanoate = 2 pentanal + H2O
Mass and charge balanced.
Compounds:
- pentan-1-ol (MNXM12601; chebi:44884), C5H12O, charge 0, SMILES CCCCCO
- H(+) (MNXM1; mnx:PROTON), H, charge 1, SMILES [H+]
- pentanoate (MNXM3382; chebi:31011), C5H9O2, charge -1, SMILES CCCCC(=O)[O-]
- pentanal (MNXM730613; chebi:84069), C5H10O, charge 0, SMILES CCCCC=O
- H2O (WATER; mnx:WATER), H2O, charge 0, SMILES [H]O[H]
EC numbers: 1.2.98.1 (formaldehyde dismutase)

The same reaction in each source database:
- SABIO-RK 12982: H2O + 2 1-Pentanal = Pentanoate + 1-Pentanol
